A drug

Properties
  Formula: C49H76N6O11
  Exact mass: 924.5572
  Mol weight: 925.16

Efficacy
  Antineoplastic

Name of this drug: Mafodotin (USAN)
KEGG drug D10339

Cross-references
  CAS: 863971-19-1
  PubChem: 172232433
